Automatic matches of the figure's words to Homo sapiens gene names (unchecked): BCR, KRAS, PDK1, PTEN, RHEB, TSC2, TSC1

Caption: Class I PI3K signaling pathway simplified. Class I PI3Ks reside as dimers in the cells. After receiving an external stimulus, the regulatory p85 subunit interacts with the intracellular section of the activated receptor. The activation of a catalytic p110 isoform triggers a lipid membrane-associated cascade of phosphorylations (PIP2 to PIP3). The PI3K pathway is mediated mainly by PIP3, which is a secondary messenger that acts as a docking site. In the PI3K-AKT pathway, PIP3 can bind to both downstream effector proteins PDK1 and AKT. AKT modification activates the mammalian target of rapamycin complex 1 (mTORC1) by direct phosphorylation, which results in synthesis of growth-, proliferation-, and survival-related proteins ().
Paper: Phosphoinositide 3-Kinase Signaling in the Tumor Microenvironment: What Do We Need to Consider When Treating Chronic Lymphocytic Leukemia With PI3K Inhibitors?. Ebru Aydin, et al. Front Immunol. 2020;11:595818. PMC7857022, F1
Pathway figure: Class I PI3K signaling pathway simplified
